MNXR119801: acyl-lipid (n+3)-(Z)-desaturase (ferredoxin)

Reaction: a (7Z,10Z)-hexadecadienoyl-containing glycerolipid (MNXM146702) + 2 an oxidized ferredoxin [iron-sulfur] cluster (MNXM178) + 2 H2O (WATER) = a [glycerolipid]-(7Z)-hexadecenoate (MNXM147939) + 2 a reduced ferredoxin [iron-sulfur] cluster (MNXM169) + O2 (MNXM735438)
Not balanced or not checked.
Compounds:
- a (7Z,10Z)-hexadecadienoyl-containing glycerolipid (MNXM146702; chebi:88268), C16H27O*, charge 0, SMILES [*]C(=O)CCCCC/C=C\C/C=C\CCCCC
- an oxidized ferredoxin [iron-sulfur] cluster (MNXM178; metacycM:Oxidized-ferredoxins), Fe2S2*8, charge 2, SMILES [*][*][Fe+3]1([*][*])[S-2][Fe+3]([*][*])([*][*])[S-2]1
- H2O (WATER; mnx:WATER), H2O, charge 0, SMILES [H]O[H]
- a [glycerolipid]-(7Z)-hexadecenoate (MNXM147939; metacycM:CPD-17294), C16H29O*, charge 0, SMILES [*]C(=O)CCCCC/C=C\CCCCCCCC
- a reduced ferredoxin [iron-sulfur] cluster (MNXM169; metacycM:Reduced-ferredoxins), Fe2S2*8, charge 1, SMILES [*][*][Fe+2]1([*][*])[S-2][Fe+3]([*][*])([*][*])[S-2]1
- O2 (MNXM735438; chebi:15379), O2, charge 0, SMILES O=O
EC numbers: 1.14.19.23 (acyl-lipid (n+3)-(Z)-desaturase (ferredoxin))

The same reaction in each source database:
- MetaCyc RXN-16047: a [glycerolipid]-(7Z)-hexadecenoate + 2 a reduced ferredoxin [iron-sulfur] cluster + dioxygen + 2 H+ => a [glycerolipid]-(7Z,10Z)-hexadecadienoate + 2 an oxidized ferredoxin [iron-sulfur] cluster + 2 H2O
